CellML model, repository ModelEngineering/ExplorerSB: Hepatitis C viral dynamics in vivo and the antiviral efficacy of interferon-alpha therapy

Publication: PMID 9756471

This CellML model runs in both OpenCell and COR and the units are consistent. However the model is unlikely to reproduce the published results as some parameters were not defined in the paper. Values for "s" and "d" were take from a previous model by the same author (Perelson et al. 1993). For this particular model eta = 0.80, epsion = 0.99, c = 5, and delta = 0.5.
ABSTRACT: To better understand the dynamics of hepatitis C virus and the antiviral effect of interferon-alpha-2b (IFN), viral decline in 23 patients during therapy was analyzed with a mathematical model. The analysis indicates that the major initial effect of IFN is to block virion production or release, with blocking efficacies of 81, 95, and 96% for daily doses of 5, 10, and 15 million international units, respectively. The estimated virion half-life (t1/2) was, on average, 2.7 hours, with pretreatment production and clearance of 10(12) virions per day. The estimated infected cell death rate exhibited large interpatient variation (corresponding t1/2 = 1.7 to 70 days), was inversely correlated with baseline viral load, and was positively correlated with alanine aminotransferase levels. Fast death rates were predictive of virus being undetectable by polymerase chain reaction at 3 months. These findings show that infection with hepatitis C virus is highly dynamic and that early monitoring of viral load can help guide therapy.
The original paper reference is cited below:
Hepatitis C viral dynamics in vivo and the antiviral efficacy of interferon-alpha therapy, Avidan U. Neumann, Nancy P. Lam, Harel Dahari, David R. Gretch, Thelma E. Wiley, Thomas J. Layden, and Alan S. Perelson, 1998, Science, 282, 103-107. PubMed ID: 9756471

Component target_cells
  values: T = 1000, s = 10 first order rate constant, d = 0.02 first order rate constant
  d(T)/dtime = s - (d * T + (1 - eta) * beta * V * T)
Component infected_cells
  values: I = 0, delta = 0.5 first order rate constant
  d(I)/dtime = (1 - eta) * beta * V * T - delta * I
Component viral_load
  values: V = 9.4e+06, epsilon = 0.99, p = 100 first order rate constant, c = 5 first order rate constant
  d(V)/dtime = (1 - epsilon) * p * I - c * V
Component model_parameters
  values: beta = 3e-07 first order rate constant, eta = 0.8